# Ornithine carbamoyltransferase, chloroplastic (OTC, UniProt O50039)

Organism: Arabidopsis thaliana
EC: 2.1.3.3

## Reactions catalysed
Ornithine + Carbamoyl phosphate => Phosphate + Hydrogen Ion + Citrulline